Text mining of the figure suggests these Homo sapiens genes: ORAI1, STIM1, ORAI2, ORAI3
Text mining of the figure suggests these Mus musculus genes: Orai1, Stim1, Orai2, Orai3

Caption: Nuclear factor of activated T-cells (NFAT) translocation pathway in dependence of Orai isoforms. (A) NFAT translocation is initiated by Orai1 Ca2+ influx but not that of other Orai isoforms. The STIM1-activated Orai1 channel triggers a local Ca2+ influx, which is sensed by the Ca2+ sensor calmodulin (CaM, orange). Ca2+-bound calmodulin enables binding to the adjacent calcineurin (CaN) rapidly released by AKAP79. The cytosolic complex of Ca2+/calmodulin-calcineurin recognizes the phosphorylated NFAT and binds to its consensus sequence. In the following, NFAT is dephosphorylated by CaN and subsequently translocated into the nucleus where it binds to its recognition site on the DNA. (B) The NFAT translocation is impaired (red cross) for Orai1β, Orai2 and Orai3 due to the missing coupling site for AKAP79. (C) Chimeric mutant with Orai1 N-terminus recovers the impaired NFAT translocation of Orai3. (D) Orai1/Orai2 and Orai1/Orai3 allow NFAT translocation. (E) These requirements for NFAT translocation are summarized in the table (green check mark: NFAT translocation occurs; red cross: NFAT translocation does not occur).
Paper: Isoform-Specific Properties of Orai Homologues in Activation, Downstream Signaling, Physiology and Pathophysiology. Adéla Tiffner, et al. Int J Mol Sci. 2021 Aug;22(15):8020. PMC8347056, F3
Pathway figure: Isoform-Specific Properties of Orai Homologues in Activation, Downstream Signaling, Physiology and Pathophysiology
